Organism: Delftia acidovorans (strain DSM 14801 / SPH-1)

Sub-pathway: D-glyceraldehyde 3-phosphate and beta-D-fructose 6-phosphate from D-ribose 5-phosphate and D-xylulose 5-phosphate (non-oxidative stage)
Step 2 of 3: Transaldolase, gene tal (Daci_5675), UniProt A9BXM7, EC 2.2.1.2
  D-sedoheptulose 7-phosphate + D-glyceraldehyde 3-phosphate = D-erythrose 4-phosphate + beta-D-fructose 6-phosphate [RHEA:17053]
  Location: Cytoplasm
  Function: Transaldolase involved in the non-oxidative phase in the pentose phosphate pathway. Catalyzes the reversible conversion of sedoheptulose-7-phosphate and D-glyceraldehyde 3-phosphate into erythrose-4-phosphate and beta-D-fructose 6-phosphate. Transaldolase is important for the balance of metabolites in the pentose-phosphate pathway.
  Evidence for the pathway: by sequence model

Pathway: pentose phosphate pathway (carbohydrate degradation) in Delftia acidovorans (strain DSM 14801 / SPH-1).
